tetracenomycin F2 synthase
Rhea reaction RHEA:21348

Enzyme classification: EC 2.3.1.235, tetracenomycin F2 synthase
Equation: 10 malonyl-CoA + 8 H(+) = tetracenomycin F2 + 10 CO2 + 10 CoA + 2 H2O
Left side:
- 10 x malonyl-CoA [malonyl-CoA(5−)]: CHEBI:57384; formula C24H33N7O19P3S, charge -5; SMILES CC(C)(COP(=O)([O-])OP(=O)([O-])OC[C@H]1O[C@@H](n2cnc3c(N)ncnc32)[C@H](O)[C@@H]1OP(=O)([O-])[O-])[C@@H](O)C(=O)NCCC(=O)NCCSC(=O)CC(=O)[O-]
- 8 x H(+) [hydron]: CHEBI:15378; formula H, charge 1; SMILES [H+]
Right side:
- tetracenomycin F2 [tetracenomycin F2(2−)]: CHEBI:77982; formula C20H14O8, charge -2; SMILES CC(=O)c1c(/C=C(/O)CC(=O)[O-])cc2c(c1O)C(=O)c1c(O)cc([O-])cc1C2
- 10 x CO2 [carbon dioxide]: CHEBI:16526; formula CO2, charge 0; SMILES O=C=O
- 10 x CoA [coenzyme A(4−)]: CHEBI:57287; formula C21H32N7O16P3S, charge -4; SMILES CC(C)(COP(=O)([O-])OP(=O)([O-])OC[C@H]1O[C@@H](n2cnc3c(N)ncnc32)[C@H](O)[C@@H]1OP(=O)([O-])[O-])[C@@H](O)C(=O)NCCC(=O)NCCS
- 2 x H2O [water]: CHEBI:15377; formula H2O, charge 0; SMILES O
Reaction SMILES (left to right): CC(C)(COP(=O)([O-])OP(=O)([O-])OC[C@H]1O[C@@H](N2C=NC3=C2N=CN=C3N)[C@H](O)[C@@H]1OP(=O)([O-])[O-])[C@@H](O)C(=O)NCCC(=O)NCCSC(=O)CC(=O)[O-].CC(C)(COP(=O)([O-])OP(=O)([O-])OC[C@H]1O[C@@H](N2C=NC3=C2N=CN=C3N)[C@H](O)[C@@H]1OP(=O)([O-])[O-])[C@@H](O)C(=O)NCCC(=O)NCCSC(=O)CC(=O)[O-].CC(C)(COP(=O)([O-])OP(=O)([O-])OC[C@H]1O[C@@H](N2C=NC3=C2N=CN=C3N)[C@H](O)[C@@H]1OP(=O)([O-])[O-])[C@@H](O)C(=O)NCCC(=O)NCCSC(=O)CC(=O)[O-].CC(C)(COP(=O)([O-])OP(=O)([O-])OC[C@H]1O[C@@H](N2C=NC3=C2N=CN=C3N)[C@H](O)[C@@H]1OP(=O)([O-])[O-])[C@@H](O)C(=O)NCCC(=O)NCCSC(=O)CC(=O)[O-].CC(C)(COP(=O)([O-])OP(=O)([O-])OC[C@H]1O[C@@H](N2C=NC3=C2N=CN=C3N)[C@H](O)[C@@H]1OP(=O)([O-])[O-])[C@@H](O)C(=O)NCCC(=O)NCCSC(=O)CC(=O)[O-].CC(C)(COP(=O)([O-])OP(=O)([O-])OC[C@H]1O[C@@H](N2C=NC3=C2N=CN=C3N)[C@H](O)[C@@H]1OP(=O)([O-])[O-])[C@@H](O)C(=O)NCCC(=O)NCCSC(=O)CC(=O)[O-].CC(C)(COP(=O)([O-])OP(=O)([O-])OC[C@H]1O[C@@H](N2C=NC3=C2N=CN=C3N)[C@H](O)[C@@H]1OP(=O)([O-])[O-])[C@@H](O)C(=O)NCCC(=O)NCCSC(=O)CC(=O)[O-].CC(C)(COP(=O)([O-])OP(=O)([O-])OC[C@H]1O[C@@H](N2C=NC3=C2N=CN=C3N)[C@H](O)[C@@H]1OP(=O)([O-])[O-])[C@@H](O)C(=O)NCCC(=O)NCCSC(=O)CC(=O)[O-].CC(C)(COP(=O)([O-])OP(=O)([O-])OC[C@H]1O[C@@H](N2C=NC3=C2N=CN=C3N)[C@H](O)[C@@H]1OP(=O)([O-])[O-])[C@@H](O)C(=O)NCCC(=O)NCCSC(=O)CC(=O)[O-].CC(C)(COP(=O)([O-])OP(=O)([O-])OC[C@H]1O[C@@H](N2C=NC3=C2N=CN=C3N)[C@H](O)[C@@H]1OP(=O)([O-])[O-])[C@@H](O)C(=O)NCCC(=O)NCCSC(=O)CC(=O)[O-].[H+].[H+].[H+].[H+].[H+].[H+].[H+].[H+]>>CC(=O)C1=C(/C=C(/O)CC(=O)[O-])C=C2CC3=CC([O-])=CC(O)=C3C(=O)C2=C1O.O=C=O.O=C=O.O=C=O.O=C=O.O=C=O.O=C=O.O=C=O.O=C=O.O=C=O.O=C=O.CC(C)(COP(=O)([O-])OP(=O)([O-])OC[C@H]1O[C@@H](N2C=NC3=C2N=CN=C3N)[C@H](O)[C@@H]1OP(=O)([O-])[O-])[C@@H](O)C(=O)NCCC(=O)NCCS.CC(C)(COP(=O)([O-])OP(=O)([O-])OC[C@H]1O[C@@H](N2C=NC3=C2N=CN=C3N)[C@H](O)[C@@H]1OP(=O)([O-])[O-])[C@@H](O)C(=O)NCCC(=O)NCCS.CC(C)(COP(=O)([O-])OP(=O)([O-])OC[C@H]1O[C@@H](N2C=NC3=C2N=CN=C3N)[C@H](O)[C@@H]1OP(=O)([O-])[O-])[C@@H](O)C(=O)NCCC(=O)NCCS.CC(C)(COP(=O)([O-])OP(=O)([O-])OC[C@H]1O[C@@H](N2C=NC3=C2N=CN=C3N)[C@H](O)[C@@H]1OP(=O)([O-])[O-])[C@@H](O)C(=O)NCCC(=O)NCCS.CC(C)(COP(=O)([O-])OP(=O)([O-])OC[C@H]1O[C@@H](N2C=NC3=C2N=CN=C3N)[C@H](O)[C@@H]1OP(=O)([O-])[O-])[C@@H](O)C(=O)NCCC(=O)NCCS.CC(C)(COP(=O)([O-])OP(=O)([O-])OC[C@H]1O[C@@H](N2C=NC3=C2N=CN=C3N)[C@H](O)[C@@H]1OP(=O)([O-])[O-])[C@@H](O)C(=O)NCCC(=O)NCCS.CC(C)(COP(=O)([O-])OP(=O)([O-])OC[C@H]1O[C@@H](N2C=NC3=C2N=CN=C3N)[C@H](O)[C@@H]1OP(=O)([O-])[O-])[C@@H](O)C(=O)NCCC(=O)NCCS.CC(C)(COP(=O)([O-])OP(=O)([O-])OC[C@H]1O[C@@H](N2C=NC3=C2N=CN=C3N)[C@H](O)[C@@H]1OP(=O)([O-])[O-])[C@@H](O)C(=O)NCCC(=O)NCCS.CC(C)(COP(=O)([O-])OP(=O)([O-])OC[C@H]1O[C@@H](N2C=NC3=C2N=CN=C3N)[C@H](O)[C@@H]1OP(=O)([O-])[O-])[C@@H](O)C(=O)NCCC(=O)NCCS.CC(C)(COP(=O)([O-])OP(=O)([O-])OC[C@H]1O[C@@H](N2C=NC3=C2N=CN=C3N)[C@H](O)[C@@H]1OP(=O)([O-])[O-])[C@@H](O)C(=O)NCCC(=O)NCCS.[H]O[H].[H]O[H]
Status: approved, chemically balanced.
Cross-references: MetaCyc RXN-15677; KEGG R10960

Enzymes curated in Swiss-Prot (5 proteins, 1 organisms):
- Streptomyces glaucescens: tcmM, Tetracenomycin polyketide synthase acyl carrier protein (P12884; physiological direction left-to-right; experimental; PMID:9609708); tcmK, Tetracenomycin polyketide synthase ketoacyl synthase alpha subunit (P16538; physiological direction left-to-right; experimental; PMID:9609708); tcmL, Tetracenomycin polyketide synthase ketoacyl synthase beta subunit (P16539; physiological direction left-to-right; experimental; PMID:9609708); tcmJ, Tetracenomycin polyketide synthase protein TcmJ (P16558; physiological direction left-to-right; curator inference; PMID:9609708); tcmN, Tetracenomycin biosynthesis bifunctional cyclase/O-methyl transferase TcmN (P16559; physiological direction left-to-right; experimental; PMID:9609708)

Literature: PMID:9609708
